cyclonite
Eisenia fetida, Comparative Toxicogenomics Database, MeSH C009160

Cyclonite affects the expression of mRNA:
- DDX46, PSMD2, RPL36A, SEM1 (PMID 21060837)
